VEPH1
Organism: Homo sapiens
Identifier: Q14D04
Protein name: Ventricular zone-expressed PH domain-containing protein homolog 1

Regulation collected from pathway and interaction resources:
ACVR1 (Activin receptor type-1) acts on VEPH1 [HPRD, PhosphoPoint; PMID 15761153]
BMPR1B (Bone morphogenetic protein receptor type-1B) acts on VEPH1 [HPRD, PhosphoPoint; PMID 15761153]
TGFBR1 (TGF-beta receptor type-1) acts on VEPH1 [HPRD, PhosphoPoint; PMID 15761153]
AR (Androgen receptor) regulates transcription of VEPH1 [HTRIdb; PMID 20610535]
E2F4 (Transcription factor E2F4) regulates transcription of VEPH1 [HTRIdb; PMID 17531812]
FOXP3 (Forkhead box protein P3) regulates transcription of VEPH1 [HTRIdb; PMID 20554955]
hsa-miR-23b-3p targets the mRNA of VEPH1 [miRTarBase; PMID 34903122]

Intercellular roles and location: intracellular, plasma membrane